Organism: Oceanobacillus iheyensis HTE831
Source: RegPrecise 3
Regulator type: Transcription factor
Regulation mode: repressor
Size: 1 genes in 1 operons
Method: comparative genomics reconstruction; positions are relative to the first gene's start codon

Regulated operons:
Operon des
  Site: ATGACAA-(0)-ATGTCAT at -99 (score 7.9)
  des (OB2852): Fatty-acid desaturase (EC 1.14.99.-)

Regulon: DesR regulon
Biological process: Cold shock response
Regulator family: LuxR
Regulator locus tag: OB2850
Regulog: DesR - Bacillales
